MNXR109035: R04670

Reaction: 24,25-dihydrolanosterol (MNXM4307) + NADPH (MNXM738702) = NADP(+) (MNXM5) + 4alpha-methylcholest-8-en-3beta-ol (MNXM736086)
Not balanced or not checked.
Compounds:
- 24,25-dihydrolanosterol (MNXM4307; chebi:28113), C30H52O, charge 0, SMILES CC(C)CCC[C@@H](C)[C@H]1CC[C@@]2(C)C3=C(CC[C@]12C)[C@@]1(C)CC[C@H](O)C(C)(C)[C@@H]1CC3
- NADPH (MNXM738702; chebi:57783), C21H26N7O17P3, charge -4, SMILES NC(=O)C1=CN([C@@H]2O[C@H](COP(=O)([O-])OP(=O)([O-])OC[C@H]3O[C@@H](N4C=NC5=C4N=CN=C5N)[C@H](OP(=O)([O-])[O-])[C@@H]3O)[C@@H](O)[C@H]2O)C=CC1
- NADP(+) (MNXM5; chebi:58349), C21H25N7O17P3, charge -3, SMILES NC(=O)C1=CC=C[N+]([C@@H]2O[C@H](COP(=O)([O-])OP(=O)([O-])OC[C@H]3O[C@@H](N4C=NC5=C4N=CN=C5N)[C@H](OP(=O)([O-])[O-])[C@@H]3O)[C@@H](O)[C@H]2O)=C1
- 4alpha-methylcholest-8-en-3beta-ol (MNXM736086; chebi:28432), C28H48O, charge 0, SMILES CC(C)CCC[C@@H](C)[C@H]1CC[C@H]2C3=C(CC[C@]12C)[C@@]1(C)CC[C@H](O)[C@@H](C)C1CC3

The same reaction in each source database:
- KEGG R04670: 24,25-Dihydrolanosterol + NADPH <=> 4alpha-Methylcholesta-8-en-3beta-ol + NADP+
- ModelSEED rxn03191 (R04670): NADPH + 24,25-Dihydrolanosterol = NADP + 4alpha-Methylcholesta-8-en-3beta-ol
